Pathway figure: Proposed roles of PLCB1 in degradation of endocannabinoids at implantation sites
Paper: Implantation failure in mice with a disruption in Phospholipase C beta 1 gene: lack of embryonic attachment, aberrant steroid hormone signalling and defective endocannabinoid metabolism. Panayiotis Filis, et al. Mol Hum Reprod. 2013 May;19(5):290-301. PMC3632219, F7
Automatic matches of the figure's words to Homo sapiens gene names (unchecked): FAAH, PLCB1, MT-CO2
Automatic matches of the figure's words to Mus musculus gene names (unchecked): Faah, Plcb1, mt-Co2

Caption: Proposed roles of PLCβ1 in degradation of endocannabinoids at implantation sites. (A) FAAH expression at the implantation sites can be stimulated by (1) the blastocyst directly (), (2) ovarian steroid hormones (), or through (3) up-regulation by PLCβ1, which can also act (4) via the estrogen pathway (as demonstrated here). PLCβ1 is involved in both the up-regulation of (5) MAGL (as suggested here) and (6) COX2 (). FAAH then degrades anandamide, while both MAGL and COX2 degrade 2-AG (). (B) In the KO uterus, failure of endocannabinoid degradation contributes to the implantation block in these mice, demonstrating a key role for PLCβ1 in the degradation of endocannabinoids during implantation.
